CALCR-RAMP3 complex
Homo sapiens, CORUM

Amylin is a 37-amino acid peptide hormone mainly produced in the pancreatic beta cells and cosecreted with insulin in response to ingested nutrients. The hormone has a well-established role as a satiety signal, an effect that is mediated via direct action on amylin receptors in specific areas of the brain. Amylin is also an efficacious inhibitor of gastric emptying, which further facilitates satiation, and may suppress glucagon secretion via central mechanisms. Amylin receptors are not selectively activated by amylin alone and interact indiscriminately with other hormones of similar structure (i.e., calcitonin, calcitonin gene-related peptide, and adrenomedullin (PMID: 33488526).

Synonyms: CTR-RAMP3 complex; Amylin receptor 3
Functions: cAMP biosynthetic process; G protein-coupled receptor signaling pathway; gastric emptying; glucagon secretion; amylin receptor 3 signaling pathway
Drugs: Pramlintide has pharmacological properties comparable to human amylin, but with enhanced stability (PMID: 33488526). Salmon calcitonin is a dual amylin and calcitonin receptor agonist with effects related to activity at both receptors (PMID: 35353712).
Cell line: HEK293 cells
Purification: confocal microscopy
Reference: PMID 12446722

Subunits (2):
- CALCR (calcitonin receptor): Calcitonin receptor
- RAMP3 (receptor activity modifying protein 3): Receptor activity-modifying protein 3
